Kinetic measurements of one enzymatic reaction
Enterococcus faecalis: putrescine carbamoyltransferase (EC 2.1.3.6).
  - forward direction; pH 7, 37 °C; Km(1,6-Diaminohexane) 0.0066 M, concentration(unknown compound) 5 to 10 mg/ml, concentration(Carbamoyl phosphate) 0.01 M
Enterococcus faecalis: putrescine carbamoyltransferase (EC 2.1.3.6), ptcA (Q837U7). Source: Structure and properties of the putrescine carbamoyltransferase of Streptococcus faecalis (PMID 116850).
  - forward direction; rate law Michaelis-Menten; pH 7, 37 °C; Vmax 3.389e-06 mol s^-1 g^-1, Km(1,6-Diaminohexane) 0.0066 M, concentration(Carbamoyl phosphate) 1.25e-06 M

Reaction: Carbamoyl phosphate + 1,6-Diaminohexane <-> Phosphate + N-Carbamoyl-1,6-diaminohexane (SABIO-RK)